Curated chemical-gene interactions, Comparative Toxicogenomics Database (part 67 of 72)
Organism: Homo sapiens

- [Vehicle Emissions results in increased abundance of the compound] which results in increased cellular senescence, in Keratinocytes, Cell Line (PMID 31551408)
- [Vehicle Emissions results in increased abundance of the compound] which results in increased cellular senescence, in Foreskin, Epidermis, Keratinocytes, Cells, Cultured (PMID 31551408)
- the compound affects centriole assembly, in Lung, A549 Cells (PMID 37586242)
- the compound affects cholesterol biosynthetic process, in Serum (PMID 26967543)
- the compound affects citrulline metabolic process, in Plasma (PMID 33993003)
- [Air Pollutants results in increased abundance of the compound] which results in decreased cognition, in Brain (PMID 32269113, 33882496)
- [Air Pollutants results in increased abundance of the compound] which results in decreased cognition (PMID 36913239)
- the compound results in decreased cognition, in Brain (PMID 27128166)
- dieckol inhibits the reaction [the compound results in decreased collagen biosynthetic process], in Dermis, Fibroblasts, Cell Line (PMID 33164846)
- epigallocatechin gallate inhibits the reaction [the compound results in decreased collagen biosynthetic process], in Dermis, Fibroblasts, Cells, Cultured (PMID 31252129)
- the compound results in decreased collagen biosynthetic process, in Dermis, Fibroblasts, Cells, Cultured (PMID 31252129)
- the compound results in decreased collagen biosynthetic process, in Dermis, Fibroblasts, Cell Line (PMID 33164846)
- diphlorethohydroxycarmalol inhibits the reaction [the compound results in increased collagen catabolic process], in Dermis, Fibroblasts, Cells, Cultured, Intracellular Space (PMID 32111060)
- the compound results in increased collagen catabolic process, in Dermis, Fibroblasts, Cells, Cultured, Intracellular Space (PMID 32111060)
- the compound results in increased cysteine-type endopeptidase activity, in Aorta, Endothelial Cells, Cells, Cultured (PMID 21652769)
- [[Vehicle Emissions results in increased abundance of the compound] which co-treated with Oleic Acid] results in decreased cytochrome-c oxidase activity, in Hep G2 Cells, Mitochondria (PMID 31340670)
- the compound affects cytokine-mediated signaling pathway, in Blood (PMID 29114965)
- the compound affects cytokine production involved in immune response, in Serum (PMID 32000783)
- the compound results in increased cytokine production involved in inflammatory response, in Blood (PMID 34014775)
- [Vehicle Emissions results in increased abundance of the compound] which results in increased cytoskeletal rearrangement involved in phagocytosis, engulfment, in Human Umbilical Vein Endothelial Cells, Cells, Cultured (PMID 28013216)
- [Air Pollutants results in increased abundance of the compound] which results in decreased defense response to Gram-positive bacterium, in A549 Cells (PMID 25847963)
- [[Air Pollutants results in increased abundance of the compound] which results in decreased defense response to Gram-positive bacterium] which affects the expression of CXCL8 mRNA, in A549 Cells (PMID 25847963)
- [[Air Pollutants results in increased abundance of the compound] which results in decreased defense response to Gram-positive bacterium] which results in increased expression of CCL2 mRNA, in A549 Cells (PMID 25847963)
- [[Air Pollutants results in increased abundance of the compound] which results in decreased defense response to Gram-positive bacterium] which results in increased secretion of CCL2 protein, in A549 Cells (PMID 25847963)
- [[Air Pollutants results in increased abundance of the compound] which results in decreased defense response to Gram-positive bacterium] which results in increased secretion of CXCL8 protein, in A549 Cells (PMID 25847963)
- Acetylcysteine inhibits the reaction [[the compound results in increased detection of oxidative stress] which results in increased abundance of Reactive Oxygen Species], in HaCaT Cells (PMID 39547318)
- [Air Pollutants results in increased abundance of the compound] which results in increased detection of oxidative stress, in Olfactory Mucosa, Cells, Cultured (PMID 32487172)
- [[Air Pollutants results in increased abundance of the compound] which results in increased detection of oxidative stress] which results in increased abundance of 5-(6'-triphenylphosphoniumhexyl)-5,6-dihydro-6-phenyl-3,8-phenanthridinediammine, in Olfactory Mucosa, Cells, Cultured, Mitochondria (PMID 32487172)
- [[Air Pollutants results in increased abundance of the compound] which results in increased detection of oxidative stress] which results in increased abundance of Reactive Oxygen Species, in Olfactory Mucosa, Cells, Cultured, Intracellular Space (PMID 32487172)
- Ascorbic Acid inhibits the reaction [the compound results in increased detection of oxidative stress], in Lung, Epithelial Cells, Cell Line, Tumor (PMID 34601066)
- NPTX1 protein affects the reaction [[[Air Pollutants results in increased abundance of the compound] which results in increased detection of oxidative stress] which results in increased abundance of 5-(6'-triphenylphosphoniumhexyl)-5,6-dihydro-6-phenyl-3,8-phenanthridinediammine], in Olfactory Mucosa, Cells, Cultured, Mitochondria (PMID 32487172)
- the compound analog results in increased detection of oxidative stress, in Lung, Epithelial Cells, Cell Line, Tumor (PMID 22331617)
- the compound results in increased detection of oxidative stress, in Lung, Epithelial Cells, Cell Line, Tumor (PMID 34601066)
- the compound results in increased detection of oxidative stress, in Myocytes, Cardiac, Cell Line (PMID 37278136)
- the compound results in increased detection of oxidative stress, in HaCaT Cells (PMID 39547318)
- [the compound results in increased detection of oxidative stress] which results in increased abundance of Malondialdehyde, in Myocytes, Cardiac, Cell Line (PMID 37278136)
- [the compound results in increased detection of oxidative stress] which results in increased abundance of Reactive Oxygen Species, in Myocytes, Cardiac, Cell Line (PMID 37278136)
- [the compound results in increased detection of oxidative stress] which results in increased abundance of Reactive Oxygen Species, in HaCaT Cells (PMID 39547318)
- the compound results in increased DNA catabolic process, endonucleolytic, in B-Lymphocytes, Cell Line (PMID 23567252)
- the compound results in increased DNA catabolic process, endonucleolytic, in A549 Cells (PMID 23567252)
- [the compound results in increased DNA catabolic process, endonucleolytic] which results in increased abundance of 8-Hydroxy-2'-Deoxyguanosine, in B-Lymphocytes, Cell Line (PMID 23567252)
- [the compound results in increased DNA catabolic process, endonucleolytic] which results in increased abundance of 8-Hydroxy-2'-Deoxyguanosine, in A549 Cells (PMID 23567252)
- Acetylcysteine inhibits the reaction [the compound results in increased DNA hypomethylation], in Neural Stem Cells, Cell Line, Tumor (PMID 27624276)
- Glutathione inhibits the reaction [the compound results in increased DNA hypomethylation], in Neural Stem Cells, Cell Line, Tumor (PMID 27624276)
- the compound results in increased DNA hypomethylation, in Bronchi, Epithelial Cells, Cell Line (PMID 26942697)
- the compound results in increased DNA hypomethylation, in Neural Stem Cells, Cell Line, Tumor (PMID 27624276)
- S-Adenosylmethionine inhibits the reaction [the compound results in increased DNA hypomethylation], in Neural Stem Cells, Cell Line, Tumor (PMID 27624276)
- Acetylcysteine inhibits the reaction [the compound affects DNA methylation], in Neurons, Cell Line, Tumor (PMID 28153600)
- [[[Air Pollutants, Occupational results in increased abundance of the compound] which affects mitochondrial DNA metabolic process] which results in decreased DNA methylation] which affects regulation of heart rate, in Blood Buffy Coat, Mitochondria, Heart (PMID 27107129)
- [Air Pollutants results in increased abundance of the compound] which affects DNA methylation (PMID 31387022)
- [Air Pollutants results in increased abundance of the compound] which results in increased DNA methylation, in Brain (PMID 38345197)
- Glutathione inhibits the reaction [the compound affects DNA methylation], in Neurons, Cell Line, Tumor (PMID 28153600)
- the compound affects DNA methylation, in Neurons, Cell Line, Tumor (PMID 28153600)
- the compound affects DNA methylation, in Blood (PMID 30819252, 31208937)
- the compound results in decreased DNA methylation, in Blood (PMID 23782920, 23836630)
- the compound results in decreased DNA methylation, in Placenta (PMID 27623604)
- the compound results in increased DNA methylation, in Human Umbilical Vein Endothelial Cells, Cells, Cultured (PMID 29108743)
- the compound results in increased DNA methylation, in Blood (PMID 23758843, 30867047)
- AGO2 gene SNP affects the reaction [the compound affects DNA methylation on cytosine within a CG sequence], in Blood (PMID 29106301)
- [Air Pollutants results in increased abundance of the compound] which affects DNA methylation on cytosine within a CG sequence, in Monocytes (PMID 27903268)
- [Air Pollutants results in increased abundance of the compound] which affects DNA methylation on cytosine within a CG sequence, in Blood Cells (PMID 30055357)
- [Air Pollutants results in increased abundance of the compound] which affects DNA methylation on cytosine within a CG sequence, in Fetal Blood (PMID 35835166)
- [Air Pollutants results in increased abundance of the compound] which affects DNA methylation on cytosine within a CG sequence, in Placenta (PMID 38723642)
- [[Air Pollutants results in increased abundance of the compound] which affects DNA methylation on cytosine within a CG sequence] which affects epigenetic regulation of gene expression, in Nasal Cavity (PMID 37343754)
- [[Air Pollutants results in increased abundance of the compound] which affects DNA methylation on cytosine within a CG sequence] which affects the methylation of H19 gene, in Fetal Blood (PMID 33287817)
- [[Air Pollutants results in increased abundance of the compound] which affects DNA methylation on cytosine within a CG sequence] which affects the methylation of IGF2 gene, in Fetal Blood (PMID 33287817)
- [Air Pollutants results in increased abundance of the compound] which results in increased DNA methylation on cytosine within a CG sequence, in Placenta (PMID 29935799)
- [Folic Acid co-treated with Vitamin B 6 co-treated with Vitamin B 12] inhibits the reaction [the compound results in decreased DNA methylation on cytosine within a CG sequence], in T-Lymphocytes, Helper-Inducer (PMID 28289216)
- [Folic Acid co-treated with Vitamin B 6 co-treated with Vitamin B 12] inhibits the reaction [[the compound results in increased DNA methylation on cytosine within a CG sequence] which results in decreased methylation of CSNK1G2 gene], in T-Lymphocytes, Helper-Inducer (PMID 28289216)
- [Folic Acid co-treated with Vitamin B 6 co-treated with Vitamin B 12] inhibits the reaction [[the compound results in increased DNA methylation on cytosine within a CG sequence] which results in decreased methylation of NDUFS7 promoter], in T-Lymphocytes, Helper-Inducer (PMID 28289216)
- [Folic Acid co-treated with Vitamin B 6 co-treated with Vitamin B 12] inhibits the reaction [[the compound results in increased DNA methylation on cytosine within a CG sequence] which results in decreased methylation of SATB2 gene], in T-Lymphocytes, Helper-Inducer (PMID 28289216)
- [Folic Acid co-treated with Vitamin B 6 co-treated with Vitamin B 12] inhibits the reaction [[the compound results in increased DNA methylation on cytosine within a CG sequence] which results in increased methylation of CPO promoter], in T-Lymphocytes, Helper-Inducer (PMID 28289216)
- [Folic Acid co-treated with Vitamin B 6 co-treated with Vitamin B 12] inhibits the reaction [[the compound results in increased DNA methylation on cytosine within a CG sequence] which results in increased methylation of DAXX gene], in T-Lymphocytes, Helper-Inducer (PMID 28289216)
- [Folic Acid co-treated with Vitamin B 6 co-treated with Vitamin B 12] inhibits the reaction [[the compound results in increased DNA methylation on cytosine within a CG sequence] which results in increased methylation of GLI2 gene], in T-Lymphocytes, Helper-Inducer (PMID 28289216)
- [Folic Acid co-treated with Vitamin B 6 co-treated with Vitamin B 12] inhibits the reaction [[the compound results in increased DNA methylation on cytosine within a CG sequence] which results in increased methylation of ZNF396 gene], in T-Lymphocytes, Helper-Inducer (PMID 28289216)
- the compound affects DNA methylation on cytosine within a CG sequence, in Mouth Mucosa, Cells (PMID 22591701)
- the compound affects DNA methylation on cytosine within a CG sequence, in Blood (PMID 29106301, 30081103)
- the compound affects DNA methylation on cytosine within a CG sequence, in Monocytes (PMID 27903268)
- the compound affects DNA methylation on cytosine within a CG sequence, in Nose, Epithelium (PMID 33872926)
- [the compound affects DNA methylation on cytosine within a CG sequence] which results in increased methylation of APC gene, in Blood (PMID 30081103)
- [the compound affects DNA methylation on cytosine within a CG sequence] which results in increased methylation of ASXL2 3' UTR, in Blood (PMID 30081103)
- [the compound affects DNA methylation on cytosine within a CG sequence] which results in increased methylation of CCDC142 exon, in Blood (PMID 30081103)
- [the compound affects DNA methylation on cytosine within a CG sequence] which results in increased methylation of CHRNB1 gene, in Blood (PMID 30081103)
- [the compound affects DNA methylation on cytosine within a CG sequence] which results in increased methylation of CNN3 gene, in Blood (PMID 30081103)
- [the compound affects DNA methylation on cytosine within a CG sequence] which results in increased methylation of CPLANE1 gene, in Blood (PMID 30081103)
- [the compound affects DNA methylation on cytosine within a CG sequence] which results in increased methylation of ELL3 gene, in Blood (PMID 30081103)
- [the compound affects DNA methylation on cytosine within a CG sequence] which results in increased methylation of ETNK2 gene, in Blood (PMID 30081103)
- [the compound affects DNA methylation on cytosine within a CG sequence] which results in increased methylation of FAM110B 5' UTR, in Blood (PMID 30081103)
- [the compound affects DNA methylation on cytosine within a CG sequence] which results in increased methylation of GNAI3 gene, in Blood (PMID 30081103)
- [the compound affects DNA methylation on cytosine within a CG sequence] which results in increased methylation of GNAS-AS1 gene, in Blood (PMID 30081103)
- [the compound affects DNA methylation on cytosine within a CG sequence] which results in increased methylation of INPP5A gene, in Blood (PMID 30081103)
- [the compound affects DNA methylation on cytosine within a CG sequence] which results in increased methylation of LCN15 exon, in Blood (PMID 30081103)
- [the compound affects DNA methylation on cytosine within a CG sequence] which results in increased methylation of LMNA gene, in Blood (PMID 30081103)
- [the compound affects DNA methylation on cytosine within a CG sequence] which results in increased methylation of LMO2 gene, in Blood (PMID 30081103)
- [the compound affects DNA methylation on cytosine within a CG sequence] which results in increased methylation of LY6G6C gene, in Blood (PMID 30081103)
- [the compound affects DNA methylation on cytosine within a CG sequence] which results in increased methylation of MBD5 5' UTR, in Blood (PMID 30081103)
- [the compound affects DNA methylation on cytosine within a CG sequence] which results in increased methylation of NOBOX gene, in Blood (PMID 30081103)
- [the compound affects DNA methylation on cytosine within a CG sequence] which results in increased methylation of NUP160 gene, in Blood (PMID 30081103)
- [the compound affects DNA methylation on cytosine within a CG sequence] which results in increased methylation of PDS5B gene, in Blood (PMID 30081103)
- [the compound affects DNA methylation on cytosine within a CG sequence] which results in increased methylation of PLAC8 gene, in Blood (PMID 30081103)
- [the compound affects DNA methylation on cytosine within a CG sequence] which results in increased methylation of PLEKHA1 gene, in Blood (PMID 30081103)
- [the compound affects DNA methylation on cytosine within a CG sequence] which results in increased methylation of PLOD3 gene, in Blood (PMID 30081103)
- [the compound affects DNA methylation on cytosine within a CG sequence] which results in increased methylation of PREX1 gene, in Blood (PMID 30081103)
- [the compound affects DNA methylation on cytosine within a CG sequence] which results in increased methylation of RAP1GAP2 3' UTR, in Blood (PMID 30081103)
- [the compound affects DNA methylation on cytosine within a CG sequence] which results in increased methylation of RPAP3 gene, in Blood (PMID 30081103)
- [the compound affects DNA methylation on cytosine within a CG sequence] which results in increased methylation of TCEANC2 5' UTR, in Blood (PMID 30081103)
- [the compound affects DNA methylation on cytosine within a CG sequence] which results in increased methylation of TEX9 gene, in Blood (PMID 30081103)
- [the compound affects DNA methylation on cytosine within a CG sequence] which results in increased methylation of TRIM45 5' UTR, in Blood (PMID 30081103)
- [the compound affects DNA methylation on cytosine within a CG sequence] which results in increased methylation of XKR8 gene, in Blood (PMID 30081103)
- [the compound affects DNA methylation on cytosine within a CG sequence] which results in increased methylation of ZDHHC18 gene, in Blood (PMID 30081103)
- the compound results in decreased DNA methylation on cytosine within a CG sequence, in Blood, Leukocytes (PMID 25769179)
- the compound results in decreased DNA methylation on cytosine within a CG sequence, in T-Lymphocytes, Helper-Inducer (PMID 28289216)
- [the compound results in increased DNA methylation on cytosine within a CG sequence] which results in decreased methylation of CSNK1G2 gene, in T-Lymphocytes, Helper-Inducer (PMID 28289216)
- [the compound results in increased DNA methylation on cytosine within a CG sequence] which results in decreased methylation of NDUFS7 promoter, in T-Lymphocytes, Helper-Inducer (PMID 28289216)
- [the compound results in increased DNA methylation on cytosine within a CG sequence] which results in decreased methylation of SATB2 gene, in T-Lymphocytes, Helper-Inducer (PMID 28289216)
- [the compound results in increased DNA methylation on cytosine within a CG sequence] which results in increased methylation of CPO promoter, in T-Lymphocytes, Helper-Inducer (PMID 28289216)
- [the compound results in increased DNA methylation on cytosine within a CG sequence] which results in increased methylation of DAXX gene, in T-Lymphocytes, Helper-Inducer (PMID 28289216)
- [the compound results in increased DNA methylation on cytosine within a CG sequence] which results in increased methylation of GLI2 gene, in T-Lymphocytes, Helper-Inducer (PMID 28289216)
- [the compound results in increased DNA methylation on cytosine within a CG sequence] which results in increased methylation of ZNF396 gene, in T-Lymphocytes, Helper-Inducer (PMID 28289216)
- the compound affects electron transport chain, in Blood (PMID 28821289)
- the compound results in decreased embryonic placenta development, in Placenta (PMID 33603097)
- epigallocatechin gallate inhibits the reaction [the compound results in increased endopeptidase activity], in Dermis, Fibroblasts, Cells, Cultured (PMID 31252129)
- the compound results in increased endopeptidase activity, in Dermis, Fibroblasts, Cells, Cultured (PMID 31252129)
- the compound results in decreased endothelial cell-cell adhesion, in Brain, Microvessels, Endothelial Cells, Cells, Cultured (PMID 33159583)
- [the compound results in decreased endothelial cell-cell adhesion] which affects maintenance of blood-brain barrier, in Brain, Microvessels, Endothelial Cells, Cells, Cultured (PMID 33159583)
- [[Vehicle Emissions results in increased abundance of the compound] which results in increased positive regulation of autophagy] which results in decreased endothelial tube lumen extension involved in blood vessel lumen ensheathment, in Human Umbilical Vein Endothelial Cells, Cells, Cultured (PMID 28013216)
- the compound results in increased epithelial to mesenchymal transition, in A549 Cells (PMID 37126650)
- the compound affects the reaction [[[Lipopolysaccharides co-treated with IFNG protein] results in increased establishment of cell polarity] which results in increased expression of TNF mRNA], in Macrophages (PMID 27224998)
- [[the compound co-treated with IL4 protein] results in increased establishment of cell polarity] which results in increased expression of TGM2 mRNA, in Macrophages (PMID 27224998)
- [[the compound co-treated with Lipopolysaccharides co-treated with IFNG protein] results in increased establishment of cell polarity] which results in increased expression of TNF mRNA, in Macrophages (PMID 27224998)
- the compound results in increased exosomal secretion, in Lung, Cell Line, Transformed, Extracellular Vesicles (PMID 31520698)
- [the compound results in increased exosomal secretion] which affects miRNA transport, in Lung, Cell Line, Transformed, Extracellular Vesicles (PMID 31520698)
- [[the compound results in increased exosomal secretion] which affects miRNA transport] which results in decreased transport of MIR141 mRNA, in Lung, Cell Line, Transformed, Extracellular Vesicles (PMID 31520698)
- [[the compound results in increased exosomal secretion] which affects miRNA transport] which results in decreased transport of MIR146B mRNA, in Lung, Cell Line, Transformed, Extracellular Vesicles (PMID 31520698)
- [[the compound results in increased exosomal secretion] which affects miRNA transport] which results in decreased transport of MIR188 mRNA, in Lung, Cell Line, Transformed, Extracellular Vesicles (PMID 31520698)
- [[the compound results in increased exosomal secretion] which affects miRNA transport] which results in decreased transport of MIR33A mRNA, in Lung, Cell Line, Transformed, Extracellular Vesicles (PMID 31520698)
- [[the compound results in increased exosomal secretion] which affects miRNA transport] which results in decreased transport of MIR4449 mRNA, in Lung, Cell Line, Transformed, Extracellular Vesicles (PMID 31520698)
- [[the compound results in increased exosomal secretion] which affects miRNA transport] which results in decreased transport of MIR887 mRNA, in Lung, Cell Line, Transformed, Extracellular Vesicles (PMID 31520698)
- [[the compound results in increased exosomal secretion] which affects miRNA transport] which results in increased transport of MIR200A mRNA, in Lung, Cell Line, Transformed, Extracellular Vesicles (PMID 31520698)
- [[the compound results in increased exosomal secretion] which affects miRNA transport] which results in increased transport of MIR3195 mRNA, in Lung, Cell Line, Transformed, Extracellular Vesicles (PMID 31520698)
- [[the compound results in increased exosomal secretion] which affects miRNA transport] which results in increased transport of MIR3960 mRNA, in Lung, Cell Line, Transformed, Extracellular Vesicles (PMID 31520698)
- [[the compound results in increased exosomal secretion] which affects miRNA transport] which results in increased transport of MIR4497 mRNA, in Lung, Cell Line, Transformed, Extracellular Vesicles (PMID 31520698)
- [[the compound results in increased exosomal secretion] which affects miRNA transport] which results in increased transport of MIR455 mRNA, in Lung, Cell Line, Transformed, Extracellular Vesicles (PMID 31520698)
- [[the compound results in increased exosomal secretion] which affects miRNA transport] which results in increased transport of MIR556 mRNA, in Lung, Cell Line, Transformed, Extracellular Vesicles (PMID 31520698)
- 4-phenylbutyric acid inhibits the reaction [the compound results in increased ferroptosis], in Neurons, Cell Line, Tumor (PMID 36700298)
- Chloroquine inhibits the reaction [the compound results in increased ferroptosis], in Neurons, Cell Line, Tumor (PMID 36700298)
- the compound results in increased ferroptosis, in Neurons, Cell Line, Tumor (PMID 36700298)
- [Air Pollutants results in increased abundance of the compound] which results in increased gap junction channel activity, in Lung, Endothelial Cells, Cells, Cultured (PMID 37692924)
- gap 27 peptide inhibits the reaction [[Air Pollutants results in increased abundance of the compound] which results in increased gap junction channel activity], in Lung, Endothelial Cells, Cells, Cultured (PMID 37692924)
- GJA1 protein affects the reaction [[Air Pollutants results in increased abundance of the compound] which results in increased gap junction channel activity], in Lung, Endothelial Cells, Cells, Cultured (PMID 37692924)
- the compound affects gene expression, in Leukocytes (PMID 26672058, 26691826)
- the compound affects gene expression, in Blood (PMID 25564368, 28821289, 29114965)
- the compound affects gene expression, in Serum (PMID 26691826)
- the compound affects gene expression, in Lung (PMID 31146095)
- the compound results in decreased gene expression, in Blood (PMID 28821289)
- the compound results in increased gene expression, in Monocytes (PMID 21169129)
- the compound results in increased gene expression, in Serum (PMID 26294199)
- the compound results in decreased glomerular filtration, in Kidney (PMID 26955062, 27713105)
- [Air Pollutants results in increased abundance of the compound] which affects glucose homeostasis, in Blood (PMID 27219535)
- [[Air Pollutants results in increased abundance of the compound] which affects glucose homeostasis] which affects the abundance of Blood Glucose, in Blood (PMID 32552747)
- the compound affects glucose metabolic process, in Blood (PMID 29616776, 31851346)
- the compound affects glutamate metabolic process, in Plasma (PMID 33993003)
- the compound affects glutamine metabolic process, in Plasma (PMID 33993003)
- [Air Pollutants results in increased abundance of the compound] inhibits the reaction [Calcimycin results in decreased glutathione biosynthetic process], in Bronchi, Epithelial Cells, Cell Line (PMID 26419736)
- [Air Pollutants results in increased abundance of the compound] which affects glutathione biosynthetic process, in Bronchi, Epithelial Cells, Cell Line (PMID 29753072)
- [Air Pollutants results in increased abundance of the compound] which results in decreased glutathione biosynthetic process, in Bronchi, Epithelial Cells, Cell Line (PMID 26419736)
- Curcumin inhibits the reaction [the compound results in decreased glutathione biosynthetic process], in Lung, Epithelial Cells, Cell Line (PMID 22273695)
- Curcumin inhibits the reaction [the compound results in decreased glutathione biosynthetic process], in MCF-7 Cells (PMID 22273695)
- dorsomorphin promotes the reaction [[Air Pollutants results in increased abundance of the compound] which affects glutathione biosynthetic process], in Bronchi, Epithelial Cells, Cell Line (PMID 29753072)
- the compound results in decreased glutathione biosynthetic process, in Lung, Epithelial Cells, Cell Line (PMID 22273695)
- the compound results in decreased glutathione biosynthetic process, in MCF-7 Cells (PMID 22273695)
- the compound results in decreased glutathione biosynthetic process (PMID 27670152)
- [the compound results in increased abundance of Iron] inhibits the reaction [Calcimycin results in decreased glutathione biosynthetic process], in Bronchi, Epithelial Cells, Cell Line (PMID 26419736)
- [the compound results in increased abundance of Iron] which results in decreased glutathione biosynthetic process, in Bronchi, Epithelial Cells, Cell Line (PMID 26419736)
- [PRKAA2 protein affects the susceptibility to [Air Pollutants results in increased abundance of the compound]] which affects glutathione biosynthetic process, in Bronchi, Epithelial Cells, Cell Line (PMID 29753072)
- 4-phenylbutyric acid inhibits the reaction [[the compound affects glutathione metabolic process] which results in decreased abundance of Glutathione], in Neurons, Cell Line, Tumor (PMID 36700298)
- Acetylcysteine inhibits the reaction [the compound results in increased glutathione metabolic process], in Neural Stem Cells, Cell Line, Tumor (PMID 27624276)
- [Air Pollutants results in increased abundance of the compound] which affects glutathione metabolic process, in Bronchi, Epithelial Cells, Cell Line (PMID 35795853)
- [[Air Pollutants results in increased abundance of the compound] which affects glutathione metabolic process] which results in decreased abundance of Glutathione, in Bronchi, Epithelial Cells, Cell Line (PMID 35795853)
- Chloroquine inhibits the reaction [[the compound affects glutathione metabolic process] which results in decreased abundance of Glutathione], in Neurons, Cell Line, Tumor (PMID 36700298)
- the compound affects glutathione metabolic process, in Brain, Microvessels, Endothelial Cells, Cells, Cultured (PMID 23542817)
- the compound affects glutathione metabolic process, in Neurons, Cell Line, Tumor (PMID 36700298)
- [the compound affects glutathione metabolic process] which results in decreased abundance of Glutathione, in Neurons, Cell Line, Tumor (PMID 36700298)
- [the compound co-treated with Hydrocarbons] results in increased glutathione metabolic process, in Respiratory Mucosa, Cell Line, Transformed (PMID 34653646)
- [[the compound co-treated with Hydrocarbons] results in increased glutathione metabolic process] which results in decreased abundance of Glutathione, in Respiratory Mucosa, Cell Line, Transformed (PMID 34653646)

Compound: Particulate Matter (MeSH D052638)
